Pathway figure: Schematic representation of the calcineurin signaling pathway
Paper: Calcineurin in fungal virulence and drug resistance: Prospects for harnessing targeted inhibition of calcineurin for an antifungal therapeutic approach. Praveen R. Juvvadi, et al. Virulence. 2017;8(2):186-197. PMC5354160, F1

Caption: Schematic representation of the calcineurin signaling pathway. In response to external stimuli Ca2+ ions enter the cell through the high affinity calcium channels, Cch1 and Mid1. Upon binding to 4 Ca2+ ions the calcium-binding protein, calmodulin (CaM), undergoes a conformational change. Activated Ca2+-calmodulin complex binds to the calcineurin heterodimer (CnA and CnB) and enhances the calcineurin phosphatase activity. The activity of calcineurin is inhibited by the binding of the immunophilin-immunosuppresant complexes (FK506-FKBP12 and CsA-CypA). The activated calcineurin complex dephosphorylates the calcineurin-dependent transcription factor, Crz1, and enables its translocation into the nucleus. Crz1 activates the transcription of genes involved in the regulation of stress response, cell wall integrity, growth and drug resistance.
